Type: synthetic organic

Targets:
- mGlu5 receptor [Grm5] (allosteric modulator, positive; pKi 6.7; rat; PMID 20923853)
- mGlu5 receptor [Grm5] (allosteric modulator, positive; pEC50 7.8; rat; PMID 20923853)
- mGlu5 receptor [GRM5] (allosteric modulator, positive, selective; pKB 6.6-7.0; human; PMID 20923853, 22863693)

Ligand: VU0360172